# small nucleolar RNA SNORA75
KEGG ortholog K26363
Symbol: SNORA75, U23

## Functional classification
KEGG Orthology (KO) > Brite Hierarchies > Protein families: genetic information processing > Ribosome biogenesis
KEGG Orthology (KO) > Brite Hierarchies > RNA family > Non-coding RNAs
Ribosome biogenesis > Related small nucleolar RNAs > Box H/ACA snoRNAs > SnoRNAs act as guides for pseudouridynation
Non-coding RNAs > Small nucleolar RNA

## Genes in model organisms
Homo sapiens (human): SNORA75B, 124900174, SNORA75
Mus musculus (house mouse): Snora75, Gm22972, Gm25038
Rattus norvegicus (rat): Snora75

## References
Ganot P et al. Site-specific pseudouridine formation in preribosomal RNA is guided by small nucleolar RNAs. Cell 89:799-809 (1997) PMID:9182768
